Regulated entity: SCAF11
Type: protein
Organism: Homo sapiens
Identifier: Q99590
Protein name: Protein SCAF11

Curated causal relations that act on it:
1. Ub:E2 (complex: E2 conjugating enzyme, Ubiquitin) up-regulates the activity of SCAF11 by ubiquitination.
  Evidence (PMID 34199813; Homo sapiens): The ubiquitination process is mediated sequentially by three classes of enzymes consisting of a Ub-activating enzyme E1, a Ub-conjugating enzyme E2, and a Ub ligase E3. Ub is first activated by E1 in an adenosine 5′-triphosphate (ATP)-dependent manner t